Reaction: beta-D-glucose + H(+) + acetate = 6-O-acetyl-beta-D-glucose + H2O
Mass and charge balanced.

The same reaction in each source database:
- ModelSEED: H2O + 6-Acetyl-D-glucose = Acetate + H+ + beta-D-Glucose

Names: 6-Acetyl-D-glucose acetylhydrolase; 6-O-acetylglucose deacetylase; 6-acetyl-D-glucose acetylhydrolase; 6-acetylglucose deacetylase; R00327
EC numbers: 3.1.1.33 (6-acetylglucose deacetylase)
Source identifiers: ModelSEED rxn15036
MetaNetX MNXR173095
